Repressing the repressor: Ezh2 mediates macrophage activation
Repressing the repressor: Ezh2 mediates macrophage activation. Annette E. Neele, et al. J Exp Med. 2018 May 7;215(5):1269-1271. PMC5940273

Socs3-mediated inhibition of inflammation by Ezh2 deficiency. Macrophage Ezh2 deficiency reduces suppressive H3K27Me3 marks at the Socs3 transcriptional start site and distal enhancer, resulting in increased Socs3 expression. Cytosolic Socs3 inhibits proinflammatory gene expression by targeting the TLR-induced MyD88–TRAF6–NF-κB signaling pathway. Socs3 enhances TRAF6 ubiquitination, resulting in its proteasomal degradation, and thereby suppresses activation of NF-κB–dependent inflammatory genes. The figure was made with use of Smart Servier Medical Art, licensed under a Creative Common Attribution 3.0 Unported License.

Candidate Homo sapiens genes, from OCR of the figure and alias matching: SOCS3, MYD88, TRAF6
